Relations of Homo sapiens MAGED2 in Comparative Toxicogenomics Database, through Pathway Commons
Pathway Commons computed the links between genes from records about chemicals. Many just mean that two genes share a chemical or a treatment in the cited papers.

MAGED2 has its expression controlled by INS [PMID 28628672]; TGFB1 [PMID 30165855].
MAGED2 is affected by 17beta-estradiol [PMID 30165855]; 17beta-hydroxy-17-methylestra-4,9,11-trien-3-one [PMID 17010196]; 2,2',4,4'-Tetrabromodiphenyl ether [PMID 31675489]; 2,4,6-tribromophenol [PMID 31675489]; 2,4-dibromophenyl 2,4,6-tribromophenyl ether [PMID 31675489]; 3,3',5,5'-tetrabromobisphenol A [PMID 31675489]; 3-isobutyl-1-methyl-7H-xanthine [PMID 28628672]; 4,4'-sulfonyldiphenol [PMID 34186270]; CGP 52608 [PMID 28238834]; Cuprizon [PMID 34122009]; Selenium [PMID 19244175]; Vitamin E [PMID 19244175]; aristolochic acid A [PMID 33212167]; avobenzone [PMID 31016361]; benzatropine [PMID 34122009]; benzo[a]pyrene [PMID 27901495]; bisphenol A [PMID 20678512, 31675489]; bisphenol F [PMID 28628672, 34186270]; cadmium atom [PMID 35301059]; caffeine [PMID 35688186]; cisplatin [PMID 27392435]; cobalt dichloride [PMID 19320972, 19376846]; copper(II) sulfate [PMID 19549813]; coumestrol [PMID 19167446]; cyclosporin A [PMID 27989131].
MAGED2 is affected by dexamethasone [PMID 28628672]; doxorubicin [PMID 29803840]; ethyl methanesulfonate [PMID 23649840]; formaldehyde [PMID 23649840]; indometacin [PMID 28628672]; ivermectin [PMID 32959892]; lithium chloride [PMID 23527032]; methyl methanesulfonate [PMID 23649840]; silicon dioxide [PMID 25895662]; sunitinib [PMID 31533062]; valproic acid [PMID 17292431, 23179753, 25979313, 28001369].
MAGED2 is in a complex with RORA.